Target: GABRQ
Organism: Homo sapiens
Identifier: Q9UN88
Protein name: Gamma-aminobutyric acid receptor subunit theta

Regulation collected from pathway and interaction resources:
- Signalling regulators without a cited paper, each activates GABRQ: CA1, IFNG [Wang]

Intercellular roles and location: cell surface, extracellular, ion channel, plasma membrane, receptor, transmembrane, transporter